enviPath rule Dienelactone derivative > Maleylacetate derivative: [#1,#6,#17,#35,#53:9]-[#6:7]-1=[#6:6](-[#1,#6,#17,#35,#53:10])-[#6:2](=[O:8])-[#8:3]-[#6:4]-1=[#6:5]>>[#6:5]-[#6:4](=[O:3])\[#6:7](-[#1,#6,#17,#35,#53:9])=[#6:6](-[#1,#6,#17,#35,#53:10])/[#6:2](-[#8-])=[O:8]

[#1,#6,#17,#35,#53:9]-[#6:7]-1=[#6:6](-[#1,#6,#17,#35,#53:10])-[#6:2](=[O:8])-[#8:3]-[#6:4]-1=[#6:5]
[#6:5]-[#6:4](=[O:3])\[#6:7](-[#1,#6,#17,#35,#53:9])=[#6:6](-[#1,#6,#17,#35,#53:10])/[#6:2](-[#8-])=[O:8]